Reaction: CO2 (MNXM13) + 2-arylpropionate (MNXM4966) = 2-aryl-2-methylmalonate (MNXM5063)
Not balanced or not checked.
Compounds:
- CO2 (MNXM13; chebi:16526), CO2, charge 0, SMILES O=C=O
- 2-arylpropionate (MNXM4966; chebi:57738), C3H4O2*, charge -1, SMILES [*]C(C)C(=O)[O-]
- 2-aryl-2-methylmalonate (MNXM5063; chebi:57542), C4H3O4*, charge -2, SMILES [*]C(C)(C(=O)[O-])C(=O)[O-]

The same reaction in each source database:
- KEGG: 2-Aryl-2-methylmalonate <=> 2-Arylpropionate + CO2
- MetaCyc: 2-aryl-2-methylmalonate + H+ => 2-arylpropanoate + CO2
- Rhea: 2-aryl-2-methylmalonate + H(+) = 2-arylpropionate + CO2
- ModelSEED: H+ + 2-Aryl-2-methylmalonate = CO2 + 2-Arylpropionate

Names: 2-Aryl-2-methylmalonate carboxy-lyase; 2-aryl-2-methylmalonate carboxy-lyase; 2-aryl-2-methylmalonate carboxy-lyase (2-arylpropanoate-forming); 2-aryl-2-methylmalonate carboxy-lyase (2-arylpropionate-forming); AMDASE; R05173; arylmalonate decarboxylase
EC numbers: 4.1.1.76 (arylmalonate decarboxylase)
Source identifiers: KEGG R05173, MetaCyc 4.1.1.76-RXN, Rhea 20513, ModelSEED rxn03509
MetaNetX MNXR109374
